MNXR202267: reaction in the MetaNetX namespace

Reaction: nitrate (MNXM732398) [side 1] + chloride (MNXM735978) [side 2] = nitrate (MNXM732398) [side 2] + chloride (MNXM735978) [side 1]
Mass and charge balanced. Transport between compartments.
Compounds:
- nitrate (MNXM732398; chebi:17632), NO3, charge -1, SMILES O=[N+]([O-])[O-]
- chloride (MNXM735978; chebi:17996), Cl, charge -1, SMILES [Cl-]

The same reaction in each source database:
- Rhea 75339: nitrate(in) + chloride(out) = nitrate(out) + chloride(in)
